Reaction: 8-C-Glucosylnaringenin <=> Vitexin
KEGG reaction R08130

Equation:
8-C-Glucosylnaringenin <=> Vitexin

Compounds:
  Vitexin (C01460, C21H20O10)
  8-C-Glucosylnaringenin (C16492, C21H22O10)

Substrate-product pairs:
  Vitexin / 8-C-Glucosylnaringenin (RC00717)

Pathways:
  Flavonoid biosynthesis (map00941)
